A KEGG ortholog group

Functional classification
- KEGG Orthology (KO) > Brite Hierarchies > Protein families: metabolism > Peptidases and inhibitors
- Enzymes > 3. Hydrolases > 3.4  Acting on peptide bonds (peptidases) > 3.4.14  Dipeptidyl-peptidases and tripeptidyl-peptidases > 3.4.14.13  this ortholog
- Peptidases and inhibitors > Cysteine peptidases > Family C40

Name of this ortholog: gamma-D-glutamyl-L-lysine dipeptidyl-peptidase
KEGG ortholog K20742
Symbol: ykfC
EC: 3.4.14.13

Genes in model organisms
- Bacillus subtilis subsp. subtilis 168: ykfC

Cross-references
- COG: COG0791

References
- Xu Q et al. Structure of the gamma-D-glutamyl-L-diamino acid endopeptidase YkfC from Bacillus cereus in complex with L-Ala-gamma-D-Glu: insights into substrate recognition by NlpC/P60 cysteine peptidases. Acta Crystallogr Sect F Struct Biol Cryst Commun 66:1354-64 (2010) doi:10.1107/S1744309110021214
